Reaction: geranylgeranyl-diphosphate diphosphate-lyase [cyclizing, dolasta-1(15),8-diene-forming]
KEGG reaction R13229

[Equation]
Geranylgeranyl diphosphate <=> (5R,12R,14S)-Dolasta-1(15),8-diene + Diphosphate

[Compounds]
  Diphosphate (C00013, H4P2O7)
  Geranylgeranyl diphosphate (C00353, C20H36O7P2)
  (5R,12R,14S)-Dolasta-1(15),8-diene (C22840, C20H32)

[Enzymes]
  dolasta-1(15),8-diene synthase (EC 4.2.3.214)

[Cross-references]
  RHEA: 77966
